A lipid-related gene of Saccharomyces cerevisiae S288c (LIPID MAPS Proteome Database).

EC Number: 1.5.1.39
Catalytic Activity: FMNH(2) + NAD(P)(+) = FMN + NAD(P)H.
Function: Has several reductase activities that are NAD(P)H- dependent and involve FMN as a cofactor, ferricyanide being the best substrate for reduction. May be involved in ferric iron assimilation. {ECO:0000269 PubMed:15184374}.
Induction: Induced by low temperature and by cycloheximide. {ECO:0000269 PubMed:11327734}.
Subcellular Location: Cytoplasm {ECO:0000269 PubMed:14562095}. Nucleus {ECO:0000269 PubMed:14562095}.
Subunit: Homodimer. {ECO:0000269 PubMed:15184374}.
GO function: FMN reductase (NADH) activity (IEA); FMN reductase (NADPH) activity (IEA); transcription factor binding (IDA); NAD(P)H dehydrogenase (quinone) activity (IDA)
GO process: apoptotic process (IMP); cellular response to oxidative stress (IMP); cytoplasmic sequestering of transcription factor (IDA)
GO component: cytosol (IDA); nucleus (IDA)
Domains: Flavoprotein-like; NADPH-dependent FMN reductase-like

Name of this entry: LOT6, Lot6p (Saccharomyces cerevisiae S288c).